# Respiratory syncytial virus vaccine
KEGG drug D12607
Also called: Respiratory syncytial virus vaccine, adjuvanted; Respiratory syncytial virus vaccine, nucleoside-modified mRNA; Recombinant respiratory syncytial virus vaccine; Arexvy (TN); Abrysvo (TN); mResvia (TN)

Efficacy
Active immunization (RSV)

Diseases
Prevention of lower respiratory tract disease caused by respiratory syncytial virus

Targets
RSV F protein

Classification
Anatomical Therapeutic Chemical (ATC) classification > J ANTIINFECTIVES FOR SYSTEMIC USE > J07 VACCINES > J07B VIRAL VACCINES > J07BX Other viral vaccines > J07BX05 Respiratory syncytial virus vaccines
USP drug classification > Immunological Agents > Vaccines > Respiratory Syncytial Virus > Respiratory Syncytial Virus Vaccine (Recombinant [Adjuvanted])
Therapeutic category of drugs in Japan > 6  Agents against pathologic organisms and parasites > 63  Biological preparations > 631  Vaccines > 6313  Viral vaccines
New drug approvals in the USA [br08319.html] > New molecular entities and new therapeutic biological products
New drug approvals in Europe [br08329.html] > European public assessment reports (EPAR) authorised medicine
New drug approvals in Japan [br08318.html] > Drugs with new active ingredients
New drug approvals in the USA, Europe and Japan [br08328.html] > Approval dates by FDA, EMA and PMDA

Comment
Arexvy (TN): Recombinant RSVPreF3 antigen
Abrysvo (TN): Recombinant RSV preF A and RSV preF B antigen
Therapeutic category: 6313
ATC code: J07BX05
Product: D12607<JP/US>

Cross-references
PubChem: 497621020
